Pathway figure: Study on molecular mechanism of ANOS1 promoting development of colorectal cancer
Paper: Study on molecular mechanism of ANOS1 promoting development of colorectal cancer. Lu Qi, et al. PLoS One. 2017;12(8):e0182964. PMC5576693, F4
Candidate Homo sapiens genes, from OCR of the figure and alias matching: SFRP4, DKK2, CAV1, DACT1, PRICKLE1, DAB2, ROR2, SFRP1, SFRP2, CTHRC1, LEF1, FZD1, SMURF2, YWHAE, ANOS1

Caption: . The underlying molecular mechanism through which ANOS1 participates in the regulation of Wnt signaling pathway.
